Ortholog: dihydropyrimidine dehydrogenase (NAD+) subunit PreT
KEGG ortholog K17722
Symbol: preT
EC: 1.3.1.1

## Reactions catalysed
5,6-Dihydrouracil + NAD+ <=> Uracil + NADH + H+ (R00977)
5,6-Dihydrothymine + NAD+ <=> Thymine + NADH + H+ (R01414)
(R)-5,6-Dihydrothymine + NAD+ <=> Thymine + NADH + H+ (R11026)

## Pathways
Pyrimidine metabolism (map00240)
beta-Alanine metabolism (map00410)
Pantothenate and CoA biosynthesis (map00770)
Metabolic pathways (map01100)

## Modules
Pyrimidine degradation, uracil => beta-alanine, thymine => 3-aminoisobutanoate (M00046)

## Functional classification
Enzymes > 1. Oxidoreductases > 1.3  Acting on the CH-CH group of donors > 1.3.1  With NAD+ or NADP+ as acceptor > 1.3.1.1  dihydropyrimidine dehydrogenase (NAD+)

## Genes in model organisms
Escherichia coli K-12 MG1655: preT
Pseudomonas aeruginosa PAO1: PA0440

## Cross-references
COG: COG0493
GO: 0004159

## References
Hidese R et al. Escherichia coli dihydropyrimidine dehydrogenase is a novel NAD-dependent heterotetramer essential for the production of 5,6-dihydrouracil. J Bacteriol 193:989-93 (2011) doi:10.1128/JB.01178-10
